GLUCOSINOLATE_BIOSYNTHESIS_FROM_TRYPTOPHAN
Arabidopsis thaliana, PlantGSEA

glucosinolate biosynthesis from tryptophan

Collection: other

Genes (14):
- CYP91A2 (cytochrome P450, family 91, subfamily A, polypeptide 2)
- IGMT2 (O-methyltransferase family protein)
- IGMT1 (O-methyltransferase family protein)
- CYP81F3 (cytochrome P450, family 81, subfamily F, polypeptide 3)
- SOT18 (desulfo-glucosinolate sulfotransferase 18)
- CYP81F2 (cytochrome P450, family 81, subfamily F, polypeptide 2)
- CYP81F4 (cytochrome P450, family 81, subfamily F, polypeptide 4)
- SOT17 (sulfotransferase 17)
- SUR1 (Tyrosine transaminase family protein)
- SOT16 (sulfotransferase 16)
- CYP79B3 (cytochrome P450, family 79, subfamily B, polypeptide 3)
- CYP79B2 (cytochrome P450, family 79, subfamily B, polypeptide 2)
- UGT74B1 (UDP-glucosyl transferase 74B1)
- CYP83B1 (cytochrome P450, family 83, subfamily B, polypeptide 1)
